Reaction: PtsG-EIIBC (MNXM12808) [side 1] + D-glucose 6-phosphate (MNXM1364111) [side 1] = PtsG-EIIBC-phosphate (MNXM12809) [side 1] + D-glucose (MNXM1364061) [side 2]
Not balanced or not checked. Transport between compartments.

The same reaction in each source database:
- ModelSEED: D-Glucose [inside] + PtsG-EIIBC-phosphate [outside] = D-glucose-6-phosphate [outside] + PtsG-EIIBC [outside]

Names: rbs_314

Source identifiers: ModelSEED rxn11104
MetaNetX MNXR136481
